Gm22053 (MGI:MGI:5451830)
GO-CAM causal activity model. Organism: Mus musculus.

Annotated activities:
- Gm22053 acts causally upstream of or within response to bacterium [expression pattern: PMID 23012479]